Lipoprotein biosynthesis (diacylglyceryl transfer) in Streptococcus agalactiae serotype Ia (strain ATCC 27591 / A909 / CDC SS700)

Class: Protein modification

Member: Phosphatidylglycerol--prolipoprotein diacylglyceryl transferase, gene lgt (SAK_0863), UniProt Q3K1W8, EC 2.5.1.145
  L-cysteinyl-[prolipoprotein] + a 1,2-diacyl-sn-glycero-3-phospho-(1'-sn-glycerol) = an S-1,2-diacyl-sn-glyceryl-L-cysteinyl-[prolipoprotein] + sn-glycerol 1-phosphate + H(+) [RHEA:56712]
  Location: Cell membrane; Multi-pass membrane protein
  Evidence for the pathway: by sequence model
